Prasinovirus methyltransferase
KEGG ortholog K27994

Functional classification
* KEGG Orthology (KO) > Not Included in Pathway or Brite > Unclassified: genetic information processing > Viral proteins
